RHEA:22084: diaminopropionate ammonia-lyase

Enzyme classification: EC 4.3.1.15, diaminopropionate ammonia-lyase
Equation: (S)-2,3-diaminopropanoate + H2O + H(+) = pyruvate + 2 NH4(+)
Left side:
- (S)-2,3-diaminopropanoate [3-amino-L-alanine zwitterion]: CHEBI:57721; formula C3H8N2O2, charge 0; SMILES N[C@@H](C[NH3+])C(=O)[O-]
- H2O [water]: CHEBI:15377; formula H2O, charge 0; SMILES O
- H(+) [hydron]: CHEBI:15378; formula H, charge 1; SMILES [H+]
Right side:
- pyruvate: CHEBI:15361; formula C3H3O3, charge -1; SMILES CC(=O)C(=O)[O-]
- 2 x NH4(+) [ammonium]: CHEBI:28938; formula H4N, charge 1; SMILES [NH4+]
Reaction SMILES (left to right): N[C@@H](C[NH3+])C(=O)[O-].[H]O[H].[H+]>>CC(=O)C(=O)[O-].[H][N+]([H])([H])[H].[H][N+]([H])([H])[H]
Status: approved, chemically balanced.
Gene Ontology function: GO:0008838 diaminopropionate ammonia-lyase activity
Cross-references: EcoCyc 4.3.1.15-RXN; MetaCyc 4.3.1.15-RXN; KEGG R00195

Enzymes curated in Swiss-Prot (4 proteins, 4 organisms):
- Escherichia coli (strain K12): ygeX, Diaminopropionate ammonia-lyase (P66899; experimental; PMID:12596860)
- Salmonella typhimurium (strain LT2 / SGSC1412 / ATCC 700720): dpaL, Diaminopropionate ammonia-lyase (P40817; experimental; PMID:3275662)
- Escherichia coli O157:H7: ygeX, Diaminopropionate ammonia-lyase (P66901; by similarity)
- Escherichia coli O6:H1 (strain CFT073 / ATCC 700928 / UPEC): ygeX, Diaminopropionate ammonia-lyase (P66900; by similarity)

Literature: PMID:22505717, PMID:3275662
